Increased uncoordinated cardiac contraction
Key event 2281, AOP-Wiki

Level of organisation: Tissue
Upstream events: Torsades de Pointes
Downstream events: Heart failure

Part of:
- Inhibiton of L-Type Calcium Channels leading to heart failure via QT interval prolongation and Torsades de Pointes (TdP) (AOP 552, as key event)